Drug: Envudeucitinib (USAN/INN)
KEGG drug D13123

## Properties
- Formula: C22H24N6O3
- Exact mass: 426.2286
- Mol weight: 420.46

## Efficacy
- Anti-inflammatory, Tyrosine kinase 2 inhibitor

## Targets
- TYK2

## Pathways of the targets
- Necroptosis (hsa04217)
- Osteoclast differentiation (hsa04380)
- NOD-like receptor signaling pathway (hsa04621)
- JAK-STAT signaling pathway (hsa04630)
- Th1 and Th2 cell differentiation (hsa04658)
- Th17 cell differentiation (hsa04659)

## Classification
- Target-based classification of drugs > Protein kinases > Non-receptor tyrosine kinases > JAK family > TYK2

## Comment
- Treatment of psoriasis and other immune-mediated inflammatory diseases
- Chemical structure group: DG03351

## Cross-references
- CAS: 2417135-66-9
- PubChem: 513757660
